A human gene variant entry

[Variations]
mutations; OmimVar: 607676

[Networks]
TLR signaling (nt06517)

[Diseases]
Defects of toll-like receptor signaling (H00096)

The variant described above: IRAK4 mutation
KEGG variant 51135v1, Homo sapiens
Type: Loss of function
Gene: IRAK4  interleukin 1 receptor associated kinase 4

[References]
Singh A et al. Impaired priming and activation of the neutrophil NADPH oxidase in patients with IRAK4 or NEMO deficiency. J Immunol 182:6410-7 (2009) PMID:19414794
